Reaction: H(+) [side 1] + 1-linoleoyl-2-palmitoleoyl-sn-glycerol 3-phosphate [side 2] + ADP [side 1] + phosphate [side 1] = 1-linoleoyl-2-palmitoleoyl-sn-glycerol 3-phosphate [side 1] + ATP [side 1] + H2O [side 1]
Mass and charge balanced. Transport between compartments.
Compounds:
- H(+) (MNXM1; mnx:PROTON), H, charge 1, SMILES [H+]
- 1-linoleoyl-2-palmitoleoyl-sn-glycerol 3-phosphate (MNXM32562; metacycM:CPD-8369), C37H65O8P, charge -2, SMILES CCCCC/C=C\C/C=C\CCCCCCCC(=O)OC[C@H](COP(=O)([O-])[O-])OC(=O)CC/C=C/CCCCCCCCCCC
- ADP (MNXM40333; chebi:456216), C10H12N5O10P2, charge -3, SMILES NC1=NC=NC2=C1N=CN2[C@@H]1O[C@H](COP(=O)([O-])OP(=O)([O-])[O-])[C@@H](O)[C@H]1O
- phosphate (MNXM9; chebi:43474), HO4P, charge -2, SMILES [H]OP(=O)([O-])[O-]
- ATP (MNXM3; chebi:30616), C10H12N5O13P3, charge -4, SMILES NC1=NC=NC2=C1N=CN2[C@@H]1O[C@H](COP(=O)([O-])OP(=O)([O-])OP(=O)([O-])[O-])[C@@H](O)[C@H]1O
- H2O (WATER; mnx:WATER), H2O, charge 0, SMILES [H]O[H]

The same reaction in each source database:
- ModelSEED: H2O [inside] + ATP [inside] + 1-(9Z,12Z-octadecadienoyl)-2-(7Z-hexadecenoyl)-sn-glycero-3-phosphate [inside] = ADP [inside] + Phosphate [inside] + H+ [inside] + 1-(9Z,12Z-octadecadienoyl)-2-(7Z-hexadecenoyl)-sn-glycero-3-phosphate [outside]

Names: Mg2+-ATPase; 3.6.3.1-RXN.ce.metaexp.CPD-8369_CPD-8369; ATP phosphohydrolase (phospholipid-flipping); aminophospholipid-transporting ATPase; flippase; phospholipid-translocating ATPase
EC numbers: 3.6.3.1 (Transferred entry: 7.6.2.1)
Source identifiers: ModelSEED rxn18297
MetaNetX MNXR174624
